# anxa5a, annexin A5a (Danio rerio)

Lipid-related gene in the LIPID MAPS Proteome Database (LMP012034). Gene ID 557578. UniProt A8WG37.

Synonyms: zgc:172159
Similarity: Belongs to the annexin family.
Similarity: Contains 4 annexin repeats.
Similarity: Contains annexin repeats.
GO function: calcium-dependent phospholipid binding (IEA); calcium ion binding (IEA)
GO process: negative regulation of coagulation (IEA)
Domains: Annexin; Annexin repeat, conserved site; AnnexinV; Annexin_repeat; Annexins_V